# NG-25
Type: synthetic organic

Targets:
- C-terminal Src kinase [CSK] (inhibitor, inhibition, non-selective; pIC50 7.2; human; PMID 25075558)
- LYN proto-oncogene, Src family tyrosine kinase [LYN] (inhibitor, inhibition, non-selective; pIC50 7.9; human; PMID 25075558)
- mitogen-activated protein kinase kinase kinase 7 [MAP3K7] (inhibitor, inhibition, non-selective; pIC50 6.8; human; PMID 25075558)
- mitogen-activated protein kinase kinase kinase kinase 2 [MAP4K2] (inhibitor, inhibition, non-selective; pIC50 7.7; human; PMID 25075558)
- SRC proto-oncogene, non-receptor tyrosine kinase [SRC] (inhibitor, inhibition, non-selective; pIC50 6.9; human; PMID 25075558)